Complex: CNBP-PCBP2 complex
Species: Homo sapiens
Database: CORUM
Description: The 5'-untranslated region of the ornithine decarboxylase (ODC) mRNA contains an internal ribosomal entry site (IRES) and is transcribed by cap-independent translation. The CNBP-PCBP2 complex stimulate translation of ODC.
Synonyms: ZNF9-PCBP2 complex
Functions: regulation of translation
Cell line: RAJI lymphocytic B-cells; HEK293T cells
Purification: coimmunoprecipitation; affinity technology
Reference: PMID 17327219

Subunits (2):
- CNBP (CCHC-type zinc finger nucleic acid binding protein): CCHC-type zinc finger nucleic acid binding protein
- PCBP2 (poly(rC) binding protein 2): Poly(rC)-binding protein 2
